Published model iMA945: Transport, Outer Membrane
Organism: an organism that the file does not name
37 reactions.
The model file names no subsystems; reactions are grouped by the subsystem or pathway that their identifiers have in BiGG, VMH, KEGG or MetaCyc, so a group may be only a fragment of its pathway.

- 14glucan [extracellular] → 14glucan [periplasm]. 1,4-alpha-D-glucan transport via diffusion (extracellular to periplasm) irreversible (EC 2.4.1.161), no gene assigned.
- 2obut [extracellular] + h [extracellular] → 2obut [periplasm] + h [periplasm]. 2-Oxobutanoate transport (extracellular to periplasm), no gene assigned.
- acnam [extracellular] ⇌ acnam [periplasm]. N-acetylneuraminate transport via diffusion (extracellular to periplasm), no gene assigned.
- adn [extracellular] ⇌ adn [periplasm]. adenosine transport via diffusion (extracellular to periplasm), no gene assigned.
- adocbl [extracellular] + h [periplasm] → adocbl [periplasm] + h [cytoplasm]. Adenosylcobalimin transport via ton system (extermal), no gene assigned.
- arbtn [periplasm] + h [periplasm] → arbtn [extracellular] + h [cytoplasm]. aerobactin secretion (to extracellular), no gene assigned.
- arbtn-fe3 [extracellular] + h [periplasm] → arbtn-fe3 [periplasm] + h [cytoplasm]. aerobactin transport via ton system (extracellular), no gene assigned.
- cbi [extracellular] + h [periplasm] → cbi [periplasm] + h [cytoplasm]. Cobinamide transport via ton system (extermal), no gene assigned.
- cbl1 [extracellular] + h [periplasm] → cbl1 [periplasm] + h [cytoplasm]. Cob(1)alamin transport via ton system (extermal), no gene assigned.
- cpgn [extracellular] + h [periplasm] → cpgn [periplasm] + h [cytoplasm]. Coprogen transport via ton system (extracellular), no gene assigned.
- dad-2 [extracellular] ⇌ dad-2 [periplasm]. deoxyadenosine transport via diffusion (extracellular to periplasm), no gene assigned.
- dcyt [extracellular] ⇌ dcyt [periplasm]. deoxycytidine transport via diffusion (extracellular to periplasm), no gene assigned.
- ddca [extracellular] → ddca [periplasm]. Fatty acid (dodecanoate) transport via facilitated irreversible diffusion (extracellular to periplasm), no gene assigned.
- duri [extracellular] ⇌ duri [periplasm]. deoxyuridine transport via diffusion (extracellular to periplasm), no gene assigned.
- fe3dcit [extracellular] + h [periplasm] → fe3dcit [periplasm] + h [cytoplasm]. ferric-dicitrate transport via ton system (extracellular), no gene assigned.
- fe3dhbzs [extracellular] + h [periplasm] → fe3dhbzs [periplasm] + h [cytoplasm]. ferric 2,3-dihydroxybenzoylserine transport via ton system (extracellular), no gene assigned.
- fe3hox [extracellular] + h [periplasm] → fe3hox [periplasm] + h [cytoplasm]. Fe(III)hydroxamine transport via ton system (extracellular), no gene assigned.
- fecrm [extracellular] + h [periplasm] → fecrm [periplasm] + h [cytoplasm]. ferrichrome transport via ton system (extracellular), no gene assigned.
- feenter [extracellular] + h [periplasm] → feenter [periplasm] + h [cytoplasm]. Fe-enterobactin transport via ton system (extracellular), no gene assigned.
- feoxam [extracellular] + h [periplasm] → feoxam [periplasm] + h [cytoplasm]. ferroxamine transport via ton system (extracellular), no gene assigned.
- gua [extracellular] ⇌ gua [periplasm]. Guanine transport via diffusion (extracellular to periplasm), no gene assigned.
- hdca [extracellular] → hdca [periplasm]. Hexadecanoate transport via facilitated irreversible diffusion (extracellular to periplasm), no gene assigned.
- hdcea [extracellular] → hdcea [periplasm]. Hexadecenoate transport via facilitated irreversible diffusion (extracellular to periplasm), no gene assigned.
- ins [extracellular] ⇌ ins [periplasm]. inosine transport via diffusion (extracellular to periplasm), no gene assigned.
- kdo2lipid4 [periplasm] → kdo2lipid4 [extracellular]. KDO(2)-lipid IV A transport via vector (periplasm to extracellular), no gene assigned.
- malthx [extracellular] → malthx [periplasm]. maltohexaose transport via diffusion (extracellular to periplasm) irreversible, no gene assigned.
- maltpt [extracellular] → maltpt [periplasm]. maltopentaoseMaltotriose transport via diffusion (extracellular to periplasm) irreversible, no gene assigned.
- malt [extracellular] → malt [periplasm]. maltoseMaltotriose transport via diffusion (extracellular to periplasm) irreversible, no gene assigned.
- malttr [extracellular] → malttr [periplasm]. Maltotriose transport via diffusion (extracellular to periplasm) irreversible, no gene assigned.
- maltttr [extracellular] → maltttr [periplasm]. maltotetraoseMaltotriose transport via diffusion (extracellular to periplasm) irreversible, no gene assigned.
- minohp [extracellular] → minohp [periplasm]. myo-inositol phosphate transport via diffusion (extracellular to periplasm), no gene assigned.
- ocdca [extracellular] → ocdca [periplasm]. Octadecanoate transport via facilitated irreversible diffusion (extracellular to periplasm), no gene assigned.
- ocdcea [extracellular] → ocdcea [periplasm]. Octadecenoate (n-C18:1) transport via facilitated irreversible diffusion (extracellular to periplasm), no gene assigned.
- pheme [periplasm] → pheme [extracellular]. protoheme transport irreversible out via diffusion (periplasm to extracellular), no gene assigned.
- ttdca [extracellular] → ttdca [periplasm]. Tetradecanoate transport via facilitated irreversible diffusion (extracellular to periplasm), no gene assigned.
- ttdcea [extracellular] → ttdcea [periplasm]. Tetradecenoate transport via facilitated irreversible diffusion (extracellular to periplasm), no gene assigned.
- uri [extracellular] ⇌ uri [periplasm]. uridine transport via diffusion (extracellular to periplasm), no gene assigned.